Organism: Homo sapiens

Receptors in cell-cell communication lists:
- ACKR3 (Atypical chemokine receptor 3): listed by MetaLinksDB; metabolite binding; score 322
- ADORA1 (Adenosine receptor A1): listed by MetaLinksDB; metabolite binding; score 322
- ADORA2A (Adenosine receptor A2a): listed by MetaLinksDB; metabolite binding; score 322
- ADORA2B (Adenosine receptor A2b): listed by MetaLinksDB; metabolite binding; score 322
- ADRA1A (Alpha-1A adrenergic receptor): listed by MetaLinksDB; metabolite binding; score 322
- ADRA1B (Alpha-1B adrenergic receptor): listed by MetaLinksDB; metabolite binding; score 322
- ADRA1D (Alpha-1D adrenergic receptor): listed by MetaLinksDB; metabolite binding; score 322
- ADRA2A (Alpha-2A adrenergic receptor): listed by MetaLinksDB; metabolite binding; score 322
- ADRA2C (Alpha-2C adrenergic receptor): listed by MetaLinksDB; metabolite binding; score 322
- ADRB1 (Beta-1 adrenergic receptor): listed by MetaLinksDB; metabolite binding; score 322
- ADRB2 (Beta-2 adrenergic receptor): listed by MetaLinksDB; metabolite binding; score 322
- ADRB3 (Beta-3 adrenergic receptor): listed by MetaLinksDB; metabolite binding; score 322
- AGTR1 (Type-1 angiotensin II receptor): listed by MetaLinksDB; metabolite binding; score 322
- AGTR2 (Type-2 angiotensin II receptor): listed by MetaLinksDB; metabolite binding; score 322
- APLNR (Apelin receptor): listed by MetaLinksDB; metabolite binding; score 322
- AR (Androgen receptor): listed by MetaLinksDB; metabolite binding; score 484
- AVPR1A (Vasopressin V1a receptor): listed by MetaLinksDB; metabolite binding; score 322
- AVPR1B (Vasopressin V1b receptor): listed by MetaLinksDB; metabolite binding; score 322
- AVPR2 (Vasopressin V2 receptor): listed by MetaLinksDB; metabolite binding; score 322
- BDKRB1 (B1 bradykinin receptor): listed by MetaLinksDB; metabolite binding; score 322
- BRS3 (Bombesin receptor subtype-3): listed by MetaLinksDB; metabolite binding; score 322
- CCKAR (Cholecystokinin receptor type A): listed by MetaLinksDB; metabolite binding; score 322
- CCKBR (Gastrin/cholecystokinin type B receptor): listed by MetaLinksDB; metabolite binding; score 322
- CCR1 (C-C chemokine receptor type 1): listed by MetaLinksDB; metabolite binding; score 322
- CCR3 (C-C chemokine receptor type 3): listed by MetaLinksDB; metabolite binding; score 322
- CCR4 (C-C chemokine receptor type 4): listed by MetaLinksDB; metabolite binding; score 322
- CCR5 (C-C chemokine receptor type 5): listed by MetaLinksDB; metabolite binding; score 322
- CCR9 (C-C chemokine receptor type 9): listed by MetaLinksDB; metabolite binding; score 322
- CNR1 (Cannabinoid receptor 1): listed by MetaLinksDB; metabolite binding; score 322
- CNR2 (Cannabinoid receptor 2): listed by MetaLinksDB; metabolite binding; score 322
- CXCR4 (C-X-C chemokine receptor type 4): listed by MetaLinksDB; metabolite binding; score 322
- CXCR6 (C-X-C chemokine receptor type 6): listed by MetaLinksDB; metabolite binding; score 322
- DRD2 (Dopamine receptor D2): listed by MetaLinksDB; metabolite binding; score 322
- DRD3 (Dopamine receptor D3): listed by MetaLinksDB; metabolite binding; score 322
- DRD4 (Dopamine receptor D4): listed by MetaLinksDB; metabolite binding; score 322
- DRD5 (Dopamine receptor D5): listed by MetaLinksDB; metabolite binding; score 322
- EDNRA (Endothelin-1 receptor): listed by MetaLinksDB; metabolite binding; score 322
- EDNRB (Endothelin receptor type B): listed by MetaLinksDB; metabolite binding; score 322
- ESR1 (Estrogen receptor): listed by MetaLinksDB; metabolite binding; score 484
- ESR2 (Estrogen receptor beta): listed by MetaLinksDB; metabolite binding; score 484
- ESRRA (Steroid hormone receptor ERR1): listed by MetaLinksDB; metabolite binding; score 484
- ESRRB (Steroid hormone receptor ERR2): listed by MetaLinksDB; metabolite binding; score 484
- ESRRG (Estrogen-related receptor gamma): listed by MetaLinksDB; metabolite binding; score 484
- FFAR4 (Free fatty acid receptor 4): listed by MetaLinksDB; metabolite binding; score 322
- GALR1 (Galanin receptor type 1): listed by MetaLinksDB; metabolite binding; score 322
- GALR2 (Galanin receptor type 2): listed by MetaLinksDB; metabolite binding; score 322
- GALR3 (Galanin receptor type 3): listed by MetaLinksDB; metabolite binding; score 322
- GHSR (Growth hormone secretagogue receptor type 1): listed by MetaLinksDB; metabolite binding; score 322
- GNRHR (Gonadotropin-releasing hormone receptor): listed by MetaLinksDB; metabolite binding; score 322
- GPR119 (Glucose-dependent insulinotropic receptor): listed by MetaLinksDB; metabolite binding; score 322
- GPR12 (G protein-coupled receptor 12): listed by MetaLinksDB; metabolite binding; score 322
- GPR135 (G protein-coupled receptor 135): listed by MetaLinksDB; metabolite binding; score 322
- GPR139 (Probable G protein-coupled receptor 139): listed by MetaLinksDB; metabolite binding; score 322
- GPR142 (G protein-coupled receptor 142): listed by MetaLinksDB; metabolite binding; score 322
- GPR148 (Probable G protein-coupled receptor 148): listed by MetaLinksDB; metabolite binding; score 322
- GPR150 (Probable G protein-coupled receptor 150): listed by MetaLinksDB; metabolite binding; score 322
- GPR151 (G protein-coupled receptor 151): listed by MetaLinksDB; metabolite binding; score 322
- GPR173 (Probable G protein-coupled receptor 173): listed by MetaLinksDB; metabolite binding; score 322
- GPR176 (G protein-coupled receptor 176): listed by MetaLinksDB; metabolite binding; score 322
- GPR19 (Probable G protein-coupled receptor 19): listed by MetaLinksDB; metabolite binding; score 322
- GPR22 (G protein-coupled receptor 22): listed by MetaLinksDB; metabolite binding; score 322
- GPR26 (G protein-coupled receptor 26): listed by MetaLinksDB; metabolite binding; score 322
- GPR27 (Probable G protein-coupled receptor 27): listed by MetaLinksDB; metabolite binding; score 322
- GPR3 (G protein-coupled receptor 3): listed by MetaLinksDB; metabolite binding; score 322
- GPR37 (Prosaposin receptor GPR37): listed by MetaLinksDB; metabolite binding; score 322
- GPR37L1 (G protein-coupled receptor 37-like 1): listed by MetaLinksDB; metabolite binding; score 322
- GPR39 (G protein-coupled receptor 39): listed by MetaLinksDB; metabolite binding; score 322
- GPR45 (Probable G protein-coupled receptor 45): listed by MetaLinksDB; metabolite binding; score 322
- GPR52 (G protein-coupled receptor 52): listed by MetaLinksDB; metabolite binding; score 322
- GPR6 (G protein-coupled receptor 6): listed by MetaLinksDB; metabolite binding; score 322
- GPR61 (G protein-coupled receptor 61): listed by MetaLinksDB; metabolite binding; score 322
- GPR62 (G protein-coupled receptor 62): listed by MetaLinksDB; metabolite binding; score 322
- GPR63 (Probable G protein-coupled receptor 63): listed by MetaLinksDB; metabolite binding; score 322
- GPR65 (G protein-coupled receptor 65): listed by MetaLinksDB; metabolite binding; score 322
- GPR78 (G protein-coupled receptor 78): listed by MetaLinksDB; metabolite binding; score 322
- GPR83 (G protein-coupled receptor 83): listed by MetaLinksDB; metabolite binding; score 322
- GPR84 (G protein-coupled receptor 84): listed by MetaLinksDB; metabolite binding; score 322
- GPR85 (Probable G protein-coupled receptor 85): listed by MetaLinksDB; metabolite binding; score 322
- GPR88 (G protein-coupled receptor 88): listed by MetaLinksDB; metabolite binding; score 322
- GRPR (Gastrin-releasing peptide receptor): listed by MetaLinksDB; metabolite binding; score 322
- HCRTR1 (Orexin/Hypocretin receptor type 1): listed by MetaLinksDB; metabolite binding; score 322
- HCRTR2 (Orexin receptor type 2): listed by MetaLinksDB; metabolite binding; score 322
- HRH2 (Histamine H2 receptor): listed by MetaLinksDB; metabolite binding; score 322
- HRH3 (Histamine H3 receptor): listed by MetaLinksDB; metabolite binding; score 322
- HRH4 (Histamine H4 receptor): listed by MetaLinksDB; metabolite binding; score 322
- HTR1A (5-hydroxytryptamine receptor 1A): listed by MetaLinksDB; metabolite binding; score 322
- HTR1B (5-hydroxytryptamine receptor 1B): listed by MetaLinksDB; metabolite binding; score 322
- HTR1E (5-hydroxytryptamine receptor 1E): listed by MetaLinksDB; metabolite binding; score 322
- HTR1F (5-hydroxytryptamine receptor 1F): listed by MetaLinksDB; metabolite binding; score 322
- HTR2B (5-hydroxytryptamine receptor 2B): listed by MetaLinksDB; metabolite binding; score 322
- HTR2C (5-hydroxytryptamine receptor 2C): listed by MetaLinksDB; metabolite binding; score 322
- HTR4 (5-hydroxytryptamine receptor 4): listed by MetaLinksDB; metabolite binding; score 322
- HTR5A (5-hydroxytryptamine receptor 5A): listed by MetaLinksDB; metabolite binding; score 322
- HTR6 (5-hydroxytryptamine receptor 6): listed by MetaLinksDB; metabolite binding; score 322
- HTR7 (5-hydroxytryptamine receptor 7): listed by MetaLinksDB; metabolite binding; score 322
- KISS1R (KiSS-1 receptor): listed by MetaLinksDB; metabolite binding; score 322
- LPAR1 (Lysophosphatidic acid receptor 1): listed by MetaLinksDB; metabolite binding; score 322
- LPAR2 (Lysophosphatidic acid receptor 2): listed by MetaLinksDB; metabolite binding; score 322
- LPAR3 (Lysophosphatidic acid receptor 3): listed by MetaLinksDB; metabolite binding; score 322
- LTB4R (Leukotriene B4 receptor 1): listed by MetaLinksDB; metabolite binding; score 322
- LTB4R2 (Leukotriene B4 receptor 2): listed by MetaLinksDB; metabolite binding; score 322
- MC1R (Melanocyte-stimulating hormone receptor): listed by MetaLinksDB; metabolite binding; score 322
- MC2R (Adrenocorticotropic hormone receptor): listed by MetaLinksDB; metabolite binding; score 322
- MC3R (Melanocortin receptor 3): listed by MetaLinksDB; metabolite binding; score 322
- MC4R (Melanocortin receptor 4): listed by MetaLinksDB; metabolite binding; score 322
- MC5R (Melanocortin receptor 5): listed by MetaLinksDB; metabolite binding; score 322
- MCHR1 (Melanin-concentrating hormone receptor 1): listed by MetaLinksDB; metabolite binding; score 322
- MCHR2 (Melanin-concentrating hormone receptor 2): listed by MetaLinksDB; metabolite binding; score 322
- MLNR (Motilin receptor): listed by MetaLinksDB; metabolite binding; score 322
- NMBR (Neuromedin-B receptor): listed by MetaLinksDB; metabolite binding; score 322
- NMUR1 (Neuromedin-U receptor 1): listed by MetaLinksDB; metabolite binding; score 322
- NMUR2 (Neuromedin-U receptor 2): listed by MetaLinksDB; metabolite binding; score 322
- NPBWR2 (Neuropeptides B/W receptor type 2): listed by MetaLinksDB; metabolite binding; score 322
- NPFFR1 (Neuropeptide FF receptor 1): listed by MetaLinksDB; metabolite binding; score 322
- NPFFR2 (Neuropeptide FF receptor 2): listed by MetaLinksDB; metabolite binding; score 322
- NPSR1 (Neuropeptide S receptor): listed by MetaLinksDB; metabolite binding; score 322
- NPY1R (Neuropeptide Y receptor type 1): listed by MetaLinksDB; metabolite binding; score 322
- NPY2R (Neuropeptide Y receptor type 2): listed by MetaLinksDB; metabolite binding; score 322
- NPY4R (Neuropeptide Y receptor type 4): listed by MetaLinksDB; metabolite binding; score 322
- NPY5R (Neuropeptide Y receptor type 5): listed by MetaLinksDB; metabolite binding; score 322
- NR0B1 (Nuclear receptor subfamily 0 group B member 1): listed by MetaLinksDB; metabolite binding; score 484
- NR0B2 (Nuclear receptor subfamily 0 group B member 2): listed by MetaLinksDB; metabolite binding; score 484
- NR1H2 (Oxysterols receptor LXR-beta): listed by MetaLinksDB; metabolite binding; score 484
- NR1H3 (Oxysterols receptor LXR-alpha): listed by MetaLinksDB; metabolite binding; score 484
- NR1H4 (Bile acid receptor): listed by MetaLinksDB; metabolite binding; score 484
- NR1I2 (Nuclear receptor subfamily 1 group I member 2): listed by MetaLinksDB; metabolite binding; score 484
- NR1I3 (Nuclear receptor subfamily 1 group I member 3): listed by MetaLinksDB; metabolite binding; score 484
- NR2C1 (Nuclear receptor subfamily 2 group C member 1): listed by MetaLinksDB; metabolite binding; score 484
- NR2C2 (Nuclear receptor subfamily 2 group C member 2): listed by MetaLinksDB; metabolite binding; score 484
- NR2E1 (Nuclear receptor subfamily 2 group E member 1): listed by MetaLinksDB; metabolite binding; score 484
- NR2F1 (COUP transcription factor 1): listed by MetaLinksDB; metabolite binding; score 484
- NR2F2 (COUP transcription factor 2): listed by MetaLinksDB; metabolite binding; score 484
- NR2F6 (Nuclear receptor subfamily 2 group F member 6): listed by MetaLinksDB; metabolite binding; score 484
- NR3C1 (Glucocorticoid receptor): listed by MetaLinksDB; metabolite binding; score 484
- NR3C2 (Mineralocorticoid receptor): listed by MetaLinksDB; metabolite binding; score 484
- NR6A1 (Nuclear receptor subfamily 6 group A member 1): listed by MetaLinksDB; metabolite binding; score 484
- NTSR1 (Neurotensin receptor type 1): listed by MetaLinksDB; metabolite binding; score 322
- NTSR2 (Neurotensin receptor type 2): listed by MetaLinksDB; metabolite binding; score 322
- OPN1LW (Long-wave-sensitive opsin 1): listed by MetaLinksDB; metabolite binding; score 322
- OPN1SW (Short-wave-sensitive opsin 1): listed by MetaLinksDB; metabolite binding; score 322
- OPN3 (Opsin-3): listed by MetaLinksDB; metabolite binding; score 322
- OPN4 (Melanopsin): listed by MetaLinksDB; metabolite binding; score 322
- OPN5 (Opsin-5): listed by MetaLinksDB; metabolite binding; score 322
- OPRD1 (Delta-type opioid receptor): listed by MetaLinksDB; metabolite binding; score 322
- OPRK1 (Kappa-type opioid receptor): listed by MetaLinksDB; metabolite binding; score 322
- OPRL1 (Nociceptin receptor): listed by MetaLinksDB; metabolite binding; score 322
- OPRM1 (Mu-type opioid receptor): listed by MetaLinksDB; metabolite binding; score 322
- OXTR (Oxytocin receptor): listed by MetaLinksDB; metabolite binding; score 322
- PGR (Progesterone receptor): listed by MetaLinksDB; metabolite binding; score 484
- PPARD (Peroxisome proliferator-activated receptor delta): listed by MetaLinksDB; metabolite binding; score 484
- PPARG (Peroxisome proliferator-activated receptor gamma): listed by MetaLinksDB; metabolite binding; score 484
- PRLHR (Prolactin-releasing peptide receptor): listed by MetaLinksDB; metabolite binding; score 322
- PROKR1 (Prokineticin receptor 1): listed by MetaLinksDB; metabolite binding; score 322
- PROKR2 (Prokineticin receptor 2): listed by MetaLinksDB; metabolite binding; score 322
- PTGDR (Prostaglandin D2 receptor): listed by MetaLinksDB; metabolite binding; score 322
- PTGER1 (Prostaglandin E2 receptor EP1 subtype): listed by MetaLinksDB; metabolite binding; score 322
- PTGER2 (Prostaglandin E2 receptor EP2 subtype): listed by MetaLinksDB; metabolite binding; score 322
- PTGER3 (Prostaglandin E2 receptor EP3 subtype): listed by MetaLinksDB; metabolite binding; score 322
- PTGER4 (Prostaglandin E2 receptor EP4 subtype): listed by MetaLinksDB; metabolite binding; score 322
- PTGFR (Prostaglandin F2-alpha receptor): listed by MetaLinksDB; metabolite binding; score 322
- PTGIR (Prostacyclin receptor): listed by MetaLinksDB; metabolite binding; score 322
- QRFPR (Pyroglutamylated RF-amide peptide receptor): listed by MetaLinksDB; metabolite binding; score 322
- RARA (Retinoic acid receptor alpha): listed by MetaLinksDB; metabolite binding; score 484
- RARB (Retinoic acid receptor beta): listed by MetaLinksDB; metabolite binding; score 484
- RARG (Retinoic acid receptor gamma): listed by MetaLinksDB; metabolite binding; score 484
- RHO (Rhodopsin): listed by MetaLinksDB; metabolite binding; score 794
- RXFP3 (Relaxin-3 receptor 1): listed by MetaLinksDB; metabolite binding; score 322
- RXFP4 (Relaxin-3 receptor 2): listed by MetaLinksDB; metabolite binding; score 322
- RXRA (Retinoic acid receptor RXR-alpha): listed by MetaLinksDB; metabolite binding; score 620
- RXRB (Retinoic acid receptor RXR-beta): listed by MetaLinksDB; metabolite binding; score 620
- RXRG (Retinoic acid receptor RXR-gamma): listed by MetaLinksDB; metabolite binding; score 620
- SSTR1 (Somatostatin receptor type 1): listed by MetaLinksDB; metabolite binding; score 322
- SSTR2 (Somatostatin receptor type 2): listed by MetaLinksDB; metabolite binding; score 322
- SSTR4 (Somatostatin receptor type 4): listed by MetaLinksDB; metabolite binding; score 322
- SSTR5 (Somatostatin receptor type 5): listed by MetaLinksDB; metabolite binding; score 322
- TAAR1 (Trace amine-associated receptor 1): listed by MetaLinksDB; metabolite binding; score 322
- TAAR2 (Trace amine-associated receptor 2): listed by MetaLinksDB; metabolite binding; score 322
- TAAR5 (Trace amine-associated receptor 5): listed by MetaLinksDB; metabolite binding; score 322
- TAAR6 (Trace amine-associated receptor 6): listed by MetaLinksDB; metabolite binding; score 322
- TAAR8 (Trace amine-associated receptor 8): listed by MetaLinksDB; metabolite binding; score 322
- TBXA2R (Thromboxane A2 receptor): listed by MetaLinksDB; metabolite binding; score 322
- THRA (Thyroid hormone receptor alpha): listed by MetaLinksDB; metabolite binding; score 484
- THRB (Thyroid hormone receptor beta): listed by MetaLinksDB; metabolite binding; score 484
- TRHR (Thyrotropin-releasing hormone receptor): listed by MetaLinksDB; metabolite binding; score 322
- UTS2R (Urotensin-2 receptor): listed by MetaLinksDB; metabolite binding; score 322
- VDR (Vitamin D3 receptor): listed by MetaLinksDB; metabolite binding; score 484

Ligand: PA(16:0/16:0)